Brain-derived Neurotrophic Factor and Its Applications through Nanosystem Delivery
Brain-derived Neurotrophic Factor and Its Applications through Nanosystem Delivery. Mengyao Xia, et al. Iran J Pharm Res. 2021 Autumn;20(4):137-151. PMC8842625, F1

BDNF/TrkB signaling pathway involved in neuronal differentiation and synaptic plasticity. TrkB: Tropomyosin-receptor-kinaseB; PI3K: phos-phatidylinositol 3-kinase; Akt: protein kinase B; Erk: extracellular-signaling-regulated kinase; MAPK: mitogen-activated protein kinase; CREB: cAMP response element-binding protein; PLC-γ: phospholipase C-gamma; DAG: 1:2-diacylglycerol; PKC: protein kinase C

Candidate Mus musculus genes, from OCR of the figure and alias matching: Bdnf, ap, Apk, ras
